Organism: Homo sapiens
Source: MitoCarta3.0 (Rath et al. 2021, PMID:33174596)

Members (35):
- BBC3 (BCL2 binding component 3): (outer membrane)
- RTL10 (retrotransposon Gag like 10): (outer membrane)
- CYCS (cytochrome c, somatic): (intermembrane space)
- BID (BH3 interacting domain death agonist): (outer membrane)
- CASP8 (caspase 8): (outer membrane)
- GHITM (growth hormone inducible transmembrane protein): (inner membrane)
- HTRA2 (HtrA serine peptidase 2): (inner membrane)
- ENDOG (endonuclease G): (intermembrane space)
- SEPTIN4 (septin 4): (outer membrane)
- AIFM1: (inner membrane)
- CHCHD2 (coiled-coil-helix-coiled-coil-helix domain containing 2): (intermembrane space)
- IFI27 (interferon alpha inducible protein 27): (membrane)
- BCL2L13 (BCL2 like 13): (outer membrane)
- BCL2L2 (BCL2 like 2): (outer membrane)
- STYXL1 (serine/threonine/tyrosine interacting like 1): (matrix)
- SPHK2 (sphingosine kinase 2): (inner membrane)
- CASP9 (caspase 9): (intermembrane space)
- DIABLO (diablo IAP-binding mitochondrial protein): (intermembrane space)
- BCL2A1 (BCL2 related protein A1): (outer membrane)
- AIFM2 (AIF family member 2, ferroptosis suppressor): (membrane)
- BCL2L11 (BCL2 like 11): (outer membrane)
- BCL2L1 (BCL2 like 1): (outer membrane)
- BAD (BCL2 associated agonist of cell death): (outer membrane)
- BOK: (outer membrane)
- CASP3 (caspase 3): (intermembrane space)
- BAK1 (BCL2 antagonist/killer 1): (outer membrane)
- BNIP3L (BCL2 interacting protein 3 like): (outer membrane)
- BCL2: (outer membrane)
- MCL1: (outer membrane)
- BIK (BCL2 interacting killer): (outer membrane)
- BNIP3 (BCL2 interacting protein 3): (outer membrane)
- PMAIP1 (phorbol-12-myristate-13-acetate-induced protein 1): (outer membrane)
- BCL2L10 (BCL2 like 10): (outer membrane)
- BAX: (outer membrane)
- AIFM3 (AIF family member 3): (inner membrane)

Mitochondrial pathway: Apoptosis
Parent terms: is a Mitochondrial dynamics and surveillance
